Organism: Saccharomyces cerevisiae S288c
Source: YEASTRACT+
Targets: 59 genes: 0 with DNA binding evidence, 59 with expression evidence, 0 with both
Sign: positive means that the factor raises the gene's expression

Microarray analysis - WT vs TF Deletion (indirect evidence; Reimand 2010, PMID 20385592). Strain BY4741; S288C; R1158. Condition: Standard YPD conditions Dataset ewxtracted from The Longhorn Array Database (LAD). Transcription factor gene deletion. Genes negatively regulated (28):
PHO5, SIF2, HSL7, UBS1, YBR197C, SWC5, YCL023C, RAD34, PHO8, SLF1, STL1, KRE29, PMD1, ZRT1, PHO12, RPI1, GLG2, YJU2, RRP14, TFA2, ENT4, APC9, FRE4, NBA1, DIP5,
SPN1, PHO11, PFF1

Microarray analysis - WT vs TF Deletion (indirect evidence; Reimand 2010, PMID 20385592). Strain BY4741; S288C; R1158. Condition: Standard YPD conditions Dataset ewxtracted from The Longhorn Array Database (LAD). Transcription factor gene deletion. Genes positively regulated (31):
GPX2, TMA64, HMO1, UGO1, AUA1, YFR006W, OCH1, RTS3, COX6, LAM1, MCR1, ATP7, MMM1, HRT3, ICT1, YLR101C, YLR269C, YLR294C, YLR345W, YMR027W, GSR1, PRE5, MRPS18, MIC27, COG5,
HHT2, YOL150C, FAA1, SWI1, LSP1, MRX18

Regulon: HPA2 regulon
Systematic name: YPR193C
Product: histone acetyltransferase
